4-N-(N-Acetyl-D-glucosaminyl)-protein
KEGG compound C04375
Also called: Peptide-N4-(N-acetyl-beta-glucosaminyl)asparagine

Properties:
- Formula: C13H20N4O8R2

Reactions:
- UDP-N-acetyl-alpha-D-glucosamine + Protein asparagine <=> UDP + 4-N-(N-Acetyl-D-glucosaminyl)-protein (R00417, EC 2.4.1.94)
- 4-N-(N-Acetyl-D-glucosaminyl)-protein + H2O <=> N-Acetyl-beta-D-glucosaminylamine + Peptide L-aspartate (R08707, EC 3.5.1.52)

Comment:
- Generic compound in reaction hierarchy

Cross-references:
- PubChem: 7016
